CDCA5: pathway-derived functional interactions
Reactome functional interaction network. Organism: Homo sapiens.

CDCA5 is acted on by [catalysis, same complex, shared input] PLK1.
CDCA5 is acted on by [catalysis] CCNB1, CCNB2, CDK1, ESPL1.
CDCA5 is functionally linked, without direction, to [same complex, shared input] AHCTF1, AURKB, B9D2, BIRC5, BUB1, BUB1B, BUB3, CDC20, CDCA8, CENPA, CENPC, CENPE, CENPF, CENPH, CENPI, CENPK, CENPL, CENPM, CENPN, CENPO, CENPP, CENPQ, CENPS, CENPT, CENPU, CKAP5, CLASP1, CLASP2, CLIP1, DSN1, DYNC1H1, DYNC1I1, DYNC1I2, DYNC1LI1, DYNC1LI2, DYNLL1, DYNLL2, ERCC6L, INCENP, ITGB3BP, KIF18A, KIF2A, KIF2B, KIF2C, KNL1, KNTC1, MAD1L1, MAD2L1, MAPRE1, MIS12, NDC80, NDE1, NDEL1, NSL1, NUDC, NUF2, NUP107, NUP133, NUP160, NUP37, NUP43, NUP85, NUP98, PAFAH1B1, PDS5A, PDS5B, PMF1, PPP1CC, RAD21, RANBP2, RANGAP1, RCC2, RPS27, SEC13, SEH1L, SGO1, SGO2, SKA1, SKA2, SMC1A, SMC3, SPC24, SPC25, SPDL1, STAG1, STAG2, TAOK1, WAPL, XPO1, ZW10, ZWILCH, ZWINT.